Type: protein
Organism: Homo sapiens

Curated causal relations that act on it:
WWP1 (NEDD4-like E3 ubiquitin-protein ligase WWP1) down-regulates the quantity of [this protein] by ubiquitination.
  Evidence (PMID 35264565; Homo sapiens): Accordingly, the ubiquitination assays were performed and the results revealed that knockdown of WWP1 reduced the ubiquitination of [this protein] in HuCCT1 and vice versa in HCCC-9810 and RBE (Fig. 7E). In addition, we found that WWP1 could reduce the protein level of [this protein] via ubiquitination.

Regulated entity: NDFIP1
Identifier: Q9BT67
Protein name: NEDD4 family-interacting protein 1